A KEGG ortholog group

[Pathways]
Flagellar assembly (map02040)

[Functional classification]
KEGG Orthology (KO) > Brite Hierarchies > Protein families: signaling and cellular processes > Secretion system
KEGG Orthology (KO) > Brite Hierarchies > Protein families: signaling and cellular processes > Bacterial motility proteins
Secretion system > Type III secretion system > Flagellar export apparatus
Bacterial motility proteins > Flagellar system > Flagellar assembly proteins > Type-III secretion

Name of this ortholog: flagellar biosynthesis protein FlhA
KEGG ortholog K02400
Symbol: flhA

[Genes in model organisms]
Escherichia coli K-12 MG1655: flhA
Bacillus subtilis subsp. subtilis 168: flhA
Pseudomonas aeruginosa PAO1: flhA

[Cross-references]
COG: COG1298
TC: 1.A.104.1 3.A.6.2 3.A.6.3

[References]
Minamino T et al. Molecular characterization of the Salmonella typhimurium flhB operon and its protein products. J Bacteriol 176:7630-7 (1994) PMID:8002587
